Caption: The amino acid metabolic pathway of NR4A1. In zebrafish larva, NR4A1 deficiency can decrease key branched-chain amino acids Val, Leu, and Ile, leading to the inhibition of ASP, Glu, Ala, Tyr, His, Met and Pro.
Paper: Therapeutic potential of NR4A1 in cancer: Focus on metabolism. Shan Deng, et al. Front Oncol. 2022;12:972984. PMC9424640, F6
Pathway figure: Therapeutic potential of NR4A1 in cancer: Focus on metabolism
